MNXR193007: trans-anhydromevalonate 5-phosphate carboxy-lyase

Reaction: (2E)-3-methyl-5-phosphooxypent-2-enoate + H(+) = isopentenyl phosphate + CO2
Mass and charge balanced.
EC numbers: 4.1.1.126 (anhydromevalonate phosphate decarboxylase); 4.1.1.ak

The same reaction in each source database:
- KEGG R12895 (trans-anhydromevalonate 5-phosphate carboxy-lyase; (2E)-3-methyl-5-phosphooxypent-2-enoate carboxy-lyase): trans-Anhydromevalonate 5-phosphate <=> Isopentenyl phosphate + CO2
- MetaCyc RXN-21278: trans-anhydromevalonate 5-phosphate + H+ => 3-methylbut-3-en-1-yl phosphate + CO2
- Rhea 78971: (2E)-3-methyl-5-phosphooxypent-2-enoate + H(+) = isopentenyl phosphate + CO2
